Vps16 (MGI:MGI:2136772)
Organism: Mus musculus
Type: Gene Ontology causal activity model

Annotated activities:
- Vps16 has actin binding [PMID 14668490]
- Vps16 acts causally upstream of or within symbiont entry into host cell [PMID 24550300]
- Vps16 has protein binding; input Vps18 [PMID 14668490]
Other statements:
- Vps16 (located in actin filament) [PMID 14668490]
- Vps16 (located in early endosome) [PMID 14668490]